MNXR199656: reaction in the MetaNetX namespace

Reaction: 3-amino-5-hydroxybenzoyl-[acyl-carrier protein] (MNXM1089663) + H(+) (MNXM1) + AMP (MNXM728294) = 3-amino-5-hydroxybenzoyl-adenylate (MNXM1559648) + a soluble [acyl-carrier protein] (MNXM740695)
Mass and charge balanced.
Compounds:
- 3-amino-5-hydroxybenzoyl-[acyl-carrier protein] (MNXM1089663; metacycM:Amino-Hydroxybenzoyl-ACP), C21H30N4O10PS*2, charge -1, SMILES [*]N[C@@H](COP(=O)([O-])OCC(C)(C)[C@@H](O)C(=O)NCCC(=O)NCCSC(=O)C1=CC(O)=CC(N)=C1)C([*])=O
- H(+) (MNXM1; mnx:PROTON), H, charge 1, SMILES [H+]
- AMP (MNXM728294; chebi:456215), C10H12N5O7P, charge -2, SMILES NC1=NC=NC2=C1N=CN2[C@@H]1O[C@H](COP(=O)([O-])[O-])[C@@H](O)[C@H]1O
- 3-amino-5-hydroxybenzoyl-adenylate (MNXM1559648; metacycM:CPD-25390), C17H18N6O9P, charge -1, SMILES NC1=CC(O)=CC(C(=O)OP(=O)([O-])OC[C@H]2O[C@@H](N3C=NC4=C(N)N=CN=C43)[C@H](O)[C@@H]2O)=C1
- a soluble [acyl-carrier protein] (MNXM740695; metacycM:ACP), C14H25N3O8PS*2, charge -1, SMILES [*]N[C@@H](COP(=O)([O-])OCC(C)(C)[C@@H](O)C(=O)NCCC(=O)NCCS)C([*])=O

The same reaction in each source database:
- MetaCyc RXN-22930: 3-amino-5-hydroxybenzoyl-adenylate + a soluble [acyl-carrier protein] => 3-amino-5-hydroxybenzoyl-[acyl-carrier protein] + AMP + H+
